# ORGANIC_SOLUTE_COTRANSPORTERS_SIMILAR_TO_LEOPT1_FAMILY

Organism: Arabidopsis thaliana
Source: PlantGSEA

Organic Solute Cotransporters ,Similar to LeOPT1 family

Genes (51):
- AT1G22540 (Major facilitator superfamily protein)
- AT1G22550 (Major facilitator superfamily protein)
- AT1G22570 (Major facilitator superfamily protein)
- AT1G27040 (Major facilitator superfamily protein)
- AT1G33440 (Major facilitator superfamily protein)
- AT1G52190 (Major facilitator superfamily protein)
- AT1G59740 (Major facilitator superfamily protein)
- AT1G68570 (Major facilitator superfamily protein)
- AT1G69860 (Major facilitator superfamily protein)
- AT1G72120 (Major facilitator superfamily protein)
- AT1G72130 (Major facilitator superfamily protein)
- AT1G72140 (Major facilitator superfamily protein)
- AT2G26690 (Major facilitator superfamily protein)
- AT2G37900 (Major facilitator superfamily protein)
- AT2G40460 (Major facilitator superfamily protein)
- AT3G01350 (Major facilitator superfamily protein)
- AT3G16180 (Major facilitator superfamily protein)
- AT3G21670 (Major facilitator superfamily protein)
- AT3G25260 (Major facilitator superfamily protein)
- AT3G25280 (Major facilitator superfamily protein)
- AT3G45660 (Major facilitator superfamily protein)
- AT3G45680 (Major facilitator superfamily protein)
- AT3G45690 (Major facilitator superfamily protein)
- AT3G45700 (Major facilitator superfamily protein)
- AT3G45710 (Major facilitator superfamily protein)
- AT3G45720 (Major facilitator superfamily protein)
- AT3G53960 (Major facilitator superfamily protein)
- AT3G54450 (Major facilitator superfamily protein)
- AT5G11570 (Major facilitator superfamily protein)
- AT5G13400 (Major facilitator superfamily protein)
- AT5G14940 (Major facilitator superfamily protein)
- AT5G19640 (Major facilitator superfamily protein)
- AT5G28470 (Major facilitator superfamily protein)
- AT5G46040 (Major facilitator superfamily protein)
- AT5G62730 (Major facilitator superfamily protein)
- GTR1 (Major facilitator superfamily protein)
- GTR2 (Major facilitator superfamily protein)
- NAXT1 (nitrate excretion transporter1)
- NRT1.1 (nitrate transporter 1.1)
- NRT1.5 (nitrate transporter 1.5)
- NRT1.6 (nitrate transporter 1.6)
- NRT1.7 (nitrate transporter 1.7)
- NRT1.8 (NITRATE TRANSPORTER 1.8)
- NRT1.9 (Major facilitator superfamily protein)
- NRT1:2 (nitrate transporter 1:2)
- PTR1 (peptide transporter 1)
- PTR2 (peptide transporter 2)
- PTR3 (peptide transporter 3)
- PTR4 (Major facilitator superfamily protein)
- PTR5 (peptide transporter 5)
- PTR6 (Major facilitator superfamily protein)

Collection: other
